D-glycero-D-manno-heptose 7-phosphate biosynthesis in Helicobacter pylori (strain P12)

Class: Carbohydrate biosynthesis

Sub-pathway: D-glycero-alpha-D-manno-heptose 7-phosphate and D-glycero-beta-D-manno-heptose 7-phosphate from sedoheptulose 7-phosphate
Step 1 of 1: Phosphoheptose isomerase, gene gmhA (HPP12_0857), UniProt B6JM81, EC 5.3.1.28
  2 D-sedoheptulose 7-phosphate = D-glycero-alpha-D-manno-heptose 7-phosphate + D-glycero-beta-D-manno-heptose 7-phosphate [RHEA:27489]
  Cofactors: Zn(2+)
  Location: Cytoplasm
  Evidence for the pathway: by sequence model
